MNXR178236: intracellular membrane-associated calcium-independent phospholipase A2 gamma

Reaction: Lecithin (MNXM1107699) + H2O (WATER) = (9Z,12Z,15Z)-octadecatrienoate (MNXM1108303) + 1-Acylglycero-Phosphocholines (MNXM343288)
Not balanced or not checked.
EC numbers: 3.1.1.4 (phospholipase A2)

The same reaction in each source database:
- ModelSEED rxn28257 (intracellular membrane-associated calcium-independent phospholipase A2 gamma; RXN-1501.m): H2O + Lecithin = Linolenate + 1-Acylglycero-Phosphocholines
- ModelSEED rxn38357 (intracellular membrane-associated calcium-independent phospholipase A2 gamma; RXN-1501.e): H2O + Lecithin = Linolenate + 1-Acylglycero-Phosphocholines
- ModelSEED rxn38358 (intracellular membrane-associated calcium-independent phospholipase A2 gamma; RXN-1501.n): H2O + Lecithin = Linolenate + 1-Acylglycero-Phosphocholines
